Reaction: H(+) (MNXM1) [side 1] + ADP (MNXM40333) [side 1] + L-ala-L-thr (MNXM527718) [side 1] + phosphate (MNXM9) [side 1] = ATP (MNXM3) [side 1] + L-ala-L-thr (MNXM527718) [side 2] + H2O (WATER) [side 1]
Mass and charge balanced. Transport between compartments.

The same reaction in each source database:
- ModelSEED: H2O [inside] + ATP [inside] + L-ala-L-thr [outside] = ADP [inside] + Phosphate [inside] + H+ [inside] + L-ala-L-thr [inside]

Names: Dipeptide transport via ABC system (ala-thr) (periplasm); DIPEPATabctpp; Dipeptide transport via ABC system (ala-thr)

Source identifiers: ModelSEED rxn30270
MetaNetX MNXR179193
